Relations of Homo sapiens SNORA31 in Comparative Toxicogenomics Database, through Pathway Commons

SNORA31 is affected by Lactic Acid [PMID 30851411]; benzo[a]pyrene [PMID 27901495]; cisplatin [PMID 27392435]; doxorubicin [PMID 29803840]; leflunomide [PMID 28988120]; methylisothiazolinone [PMID 31629900].